# Cytokinetic bridge;Microtubules;Mitotic spindle
Organism: Homo sapiens
Source: HPA subcellular, additional location

Members (2):
SPESP1, TMEM9